N(4)-(alpha-D-Man-(1->2)-alpha-D-Man-(1->3)-[alpha-D-Man-(1->3)-[alpha-D-Man-(1->6)]-alpha-D-Man-(1->6)]-beta-D-Man-(1->4)-beta-D-GlcNAc-(1->4)-beta-D-GlcNAc)-L-asparaginyl-[protein] (N-glucan mannose isomer 6A1,2,3) + H2O = N(4)-(alpha-D-Man-(1->3)-[alpha-D-Man-(1->3)-[alpha-D-Man-(1->6)]-alpha-D-Man-(1->6)]-beta-D-Man-(1->4)-beta-D-GlcNAc-(1->4)-beta-D-GlcNAc)-L-asparaginyl-[protein] (N-glucan mannose isomer 5A1,2) + beta-D-mannose
Rhea reaction RHEA:56040

Participants:
- N(4)-(alpha-D-Man-(1->2)-alpha-D-Man-(1->3)-[alpha-D-Man-(1->3)-[alpha-D-Man-(1->6)]-alpha-D-Man-(1->6)]-beta-D-Man-(1->4)-beta-D-GlcNAc-(1->4)-beta-D-GlcNAc)-L-asparaginyl-[protein] (N-glucan mannose isomer 6A1,2,3): GENERIC:14366; reactive part N(4)-(alpha-D-Man-(1->2)-alpha-D-Man-(1->3)-[alpha-D-Man-(1->3)-[alpha-D-Man-(1->6)]-alpha-D-Man-(1->6)]-beta-D-Man-(1->4)-beta-D-GlcNAc-(1->4)-beta-D-GlcNAc)-L-Asn residue (CHEBI:139500)
- H2O [water]: CHEBI:15377; formula H2O, charge 0; SMILES O
- N(4)-(alpha-D-Man-(1->3)-[alpha-D-Man-(1->3)-[alpha-D-Man-(1->6)]-alpha-D-Man-(1->6)]-beta-D-Man-(1->4)-beta-D-GlcNAc-(1->4)-beta-D-GlcNAc)-L-asparaginyl-[protein] (N-glucan mannose isomer 5A1,2): GENERIC:14367; reactive part N(4)-(alpha-D-Man-(1->3)-[alpha-D-Man-(1->3)-[alpha-D-Man-(1->6)]-alpha-D-Man-(1->6)]-beta-D-Man-(1->4)-beta-D-GlcNAc-(1->4)-beta-D-GlcNAc)-L-Asn residue (CHEBI:59087)
- beta-D-mannose [β-D-mannose]: CHEBI:28563; formula C6H12O6, charge 0; SMILES OC[C@H]1O[C@@H](O)[C@@H](O)[C@@H](O)[C@@H]1O
Reaction SMILES (left to right): *N[C@@H](CC(=O)N[C@@H]1O[C@H](CO)[C@@H](O[C@@H]2O[C@H](CO)[C@@H](O[C@@H]3O[C@H](CO[C@H]4O[C@H](CO[C@H]5O[C@H](CO)[C@@H](O)[C@H](O)[C@@H]5O)[C@@H](O)[C@H](O[C@H]5O[C@H](CO)[C@@H](O)[C@H](O)[C@@H]5O)[C@@H]4O)[C@@H](O)[C@H](O[C@H]4O[C@H](CO)[C@@H](O)[C@H](O)[C@@H]4O[C@H]4O[C@H](CO)[C@@H](O)[C@H](O)[C@@H]4O)[C@@H]3O)[C@H](O)[C@H]2NC(C)=O)[C@H](O)[C@H]1NC(C)=O)C(*)=O.[H]O[H]>>*N[C@@H](CC(=O)N[C@@H]1O[C@H](CO)[C@@H](O[C@@H]2O[C@H](CO)[C@@H](O[C@@H]3O[C@H](CO[C@H]4O[C@H](CO[C@H]5O[C@H](CO)[C@@H](O)[C@H](O)[C@@H]5O)[C@@H](O)[C@H](O[C@H]5O[C@H](CO)[C@@H](O)[C@H](O)[C@@H]5O)[C@@H]4O)[C@@H](O)[C@H](O[C@H]4O[C@H](CO)[C@@H](O)[C@H](O)[C@@H]4O)[C@@H]3O)[C@H](O)[C@H]2NC(C)=O)[C@H](O)[C@H]1NC(C)=O)C(*)=O.OC[C@H]1O[C@@H](O)[C@@H](O)[C@@H](O)[C@@H]1O
Status: approved, chemically balanced.
Cross-references: MetaCyc RXN-18918
Comment: RHEA:56040 part-of RHEA:56028

Literature: PMID:9592125, PMID:10915796, PMID:9719679, PMID:19181540, PMID:500665, PMID:7061502, PMID:7588811
